TDRD3-TOP3B type IA topoisomerase complex
Organism: Homo sapiens
Complex Portal accession: CPX-1621
Assembly: Heterodimer

DNA/RNA type IA topoisomerase family, which transiently cleaves and rejoins one strand of the DNA duplex, relaxing supercoiled DNA and torsional tension of DNA introduced during DNA replication and transcription, resolving recombination intermediates during meiosis and DNA repair. Transiently traps the 5-prime end of the cleaved DNA by covalent bonding via catalytic tyrosine residues.

Properties: The toroidal-shaped catalytic domain of TOP3B binds the OB-fold domain of TDRD3. The TDRD3 OB-fold domain harbors the insertion loop, which is protruding from the core structure. Both the insertion loop and core region interact with TOP3B.

Gene Ontology: DNA topoisomerase I-TDRD3 complex (GO:0140225); nucleus (GO:0005634); DNA topoisomerase type I activity (GO:0003917); single-stranded DNA binding (GO:0003697); DNA topological change (GO:0006265); double-stranded RNA binding (GO:0003725); single-stranded RNA binding (GO:0003727)

Components:
- TOP3B (DNA topoisomerase 3-beta-1, UniProt O95985), 1 copy
- TDRD3 (Tudor domain-containing protein 3, UniProt Q9H7E2-3), 1 copy

EC: 5.6.2.1
PDB structures: 5gve
hu.MAP: huMAP3_03673.1
Evidence: physical interaction evidence used in manual assertion (ECO:0000353); intact:EBI-16745993